C1x-C2x:*-*:C1z+C5x-C2y+C5x; C1z-C2y:O1a-*:C1x+C1x+C6a-C1x+C2x+C6a
KEGG reaction class RC00848 (atom-type changes at the reaction centre, the different atoms and the matched atoms)

## Substrate-product pairs
3-Dehydroquinate / 3-Dehydroshikimate
5-Amino-5-deoxy-3-dehydroshikimate / AminoDHQ

## Reactions
3-Dehydroquinate <=> 3-Dehydroshikimate + H2O (R03084)
AminoDHQ <=> 5-Amino-5-deoxy-3-dehydroshikimate + H2O (R06593)
